MicroRNAs and epithelial-mesenchymal transition in prostate cancer
MicroRNAs and epithelial-mesenchymal transition in prostate cancer. Kirandeep Sekhon, et al. Oncotarget. 2016 Oct 11;7(41):67597-67611. PMC5341899, F2

Schematic illustration depicting microRNAs that have been reported to regulate major signaling pathways involved in EMT in prostate cancer. These pathways include TGFβ signaling, Wnt signaling, PI3K/Akt/Src mTOR signaling, and Notch signaling. The key microRNAs regulating these pathways are indicated. EMT-inhibiting miRNAs, EMT-promoting miRNAs, solid bars denote transcriptional repression, solid arrows denote transcriptional activation. miR-21, miR-154* impinge upon TGFβ pathway; miR-379 and miR-34a promote and inhibit Wnt signaling, respectively. miR-34b, miR-23b, miR-195 inhibit PI3K/Akt/Src/mTOR signaling and miR-200 inhibits Notch signaling.
